# spxA regulon

Organism: Bacillus subtilis subsp. subtilis str. 168
Source: Abasy Atlas

Activated targets (47):
- bshA (BSU22460), N-acetyl-alpha-D-glucosaminyl L-malate synthase; malate glycosyltransferase for bacillithiol synthesis: weak evidence
- dapB (BSU22490), 4-hydroxy-tetrahydrodipicolinate reductase: weak evidence
- pfyP (BSU30340), blue light GTP-binding receptor: weak evidence
- radA (BSU00870), DNA repair protein RadA: weak evidence
- trxB (BSU34790), thioredoxin: weak evidence
- ytpR (BSU29820), tRNA-binding protein YtpR: weak evidence
- ytpQ (BSU29830), hypothetical protein: weak evidence
- trxA (BSU28500), thioredoxin: weak evidence
- yllA (BSU15120), hypothetical protein: weak evidence
- mcsA (BSU00840), hypothetical protein: weak evidence
- ylaA (BSU14710), hypothetical protein: weak evidence
- birA (BSU22440), bifunctional protein BirA: weak evidence
- ylaC (BSU14730), RNA polymerase sigma factor YlaC: weak evidence
- ylaD (BSU14740), anti-sigma-YlaC factor YlaD: weak evidence
- nfrA1 (BSU38110), FMN-containing NADPH-linked nitro/flavin reductase: weak evidence
- mcsB (BSU00850), ATP:guanido phosphotransferase YacI: weak evidence
- disA (BSU00880), diadenylate cyclase; DNA integrity scanning protein; cell cycle checkpoint DNA scanning protein: weak evidence
- yjbI (BSU11560), group 2 truncated hemoglobin YjbI: weak evidence
- yjbH (BSU11550), hypothetical protein: weak evidence
- yojF (BSU19470), hypothetical protein: weak evidence
- ypjD (BSU22500), hypothetical protein: weak evidence
- panE (BSU15110), 2-dehydropantoate 2-reductase: weak evidence
- yacD (BSU00720), peptidyl-prolyl cis-trans isomerase: weak evidence
- clpC (BSU00860), negative regulator of genetic competence ClpC/MecB: weak evidence
- yrrT (BSU27280), methyltransferase: weak evidence
- coaX (BSU00700), type III pantothenate kinase: weak evidence
- cysK (BSU00730), cysteine synthase: weak evidence
- yoyC (BSU19479), hypothetical protein: weak evidence
- msrB (BSU21680), peptide methionine R-sulfoxide reductase: weak evidence
- msrA (BSU21690), peptide methionine sulfoxide reductase MsrA: weak evidence
- ylaB (BSU14720), hypothetical protein: weak evidence
- ytxK (BSU29480), hypothetical protein: weak evidence
- bshB1 (BSU22470), N-acetyl-alpha-D-glucosaminyl L-malate deacetylase 1; malate N-acetylglucosamine N-acetyl hydrolase: weak evidence
- bshB2 (BSU19460), malate N-acetylglucosamine deacetylase (second enzyme): weak evidence
- yugT (BSU31290), oligo-1,6-glucosidase 3: weak evidence
- mccA (BSU27260), O-acetylserine dependent cystathionine beta-synthase: weak evidence
- ywcH (BSU38100), hypothetical protein: weak evidence
- mccB (BSU27250), cystathionine gamma-lyase and homocysteine gamma-lyase for reverse transsulfuration pathway: weak evidence
- hslO (BSU00710), 33 kDa chaperonin: weak evidence
- yrhC (BSU27240), hypothetical protein: weak evidence
- mtnN (BSU27270), methylthioadenosine / S-adenosylhomocysteine nucleosidase: weak evidence
- ytpP (BSU29840), thioredoxin: weak evidence
- yugJ (BSU31370), NADH-dependent butanol dehydrogenase 1: weak evidence
- ctsR (BSU00830), transcriptional regulator CtsR: weak evidence
- mgsA (BSU22480), methylglyoxal synthase: weak evidence
- cca (BSU22450), CCA-adding enzyme: weak evidence
- tpx (BSU29490), thiol peroxidase: weak evidence

Repressed targets (5):
- srfAA (BSU03480), surfactin synthase subunit 1: weak evidence
- srfAC (BSU03510), surfactin synthase subunit 3: weak evidence
- srfAB (BSU03490), surfactin synthase subunit 2: weak evidence
- srfAD (BSU03520), surfactin synthase thioesterase subunit: weak evidence
- comS (BSU03500), competence protein S: weak evidence

Regulator gene: BSU11500, redox-sensitive regulator
